Pathway: (S)-allantoin degradation
Organism: Brucella abortus (strain S19)

Class: Nitrogen metabolism

Member: Ureidoglycolate lyase, gene allA (BAbS19_I04950), UniProt B2SA00, EC 4.3.2.3
  (S)-ureidoglycolate = urea + glyoxylate [RHEA:11304]
  Cofactors: Ni(2+)
  Evidence for the pathway: by sequence model
